beta-agarase
KEGG ortholog K01219
EC: 3.2.1.81

[Functional classification]
  KEGG Orthology (KO) > Not Included in Pathway or Brite > Unclassified: metabolism > Enzymes with EC numbers
  Enzymes > 3. Hydrolases > 3.2  Glycosylases > 3.2.1  Glycosidases, i.e. enzymes that hydrolyse O- and S-glycosyl compounds > 3.2.1.81  beta-agarase

[Cross-references]
  GO: 0033916

[References]
  Jam M et al. The endo-beta-agarases AgaA and AgaB from the marine bacterium Zobellia galactanivorans: two paralogue enzymes with different molecular organizations and catalytic behaviours. Biochem J 385:703-13 (2005) doi:10.1042/BJ20041044
